# Serine/threonine protein phosphatase (gene PPP5C, UniProt Q0V8L5, BMDBP00667)

Organism: Bos taurus
Type: enzyme
General function: Signal transduction mechanisms

## Associated metabolites
Iron